2,2',3',4,4',5-hexachlorobiphenyl (part 11 of 17)
Mus musculus, Comparative Toxicogenomics Database, MeSH C029790

- [2,4,4'-trichlorobiphenyl co-treated with 2,5,2',5'-tetrachlorobiphenyl co-treated with 2,4,5,2',5'-pentachlorobiphenyl co-treated with 2,2',3',4,4',5-hexachlorobiphenyl co-treated with 2,4,5,2',4',5'-hexachlorobiphenyl co-treated with PCB 180] results in decreased expression of OPRM1 mRNA (PMID 25510870)
- [2,4,4'-trichlorobiphenyl co-treated with 2,5,2',5'-tetrachlorobiphenyl co-treated with 2,4,5,2',5'-pentachlorobiphenyl co-treated with 2,2',3',4,4',5-hexachlorobiphenyl co-treated with 2,4,5,2',4',5'-hexachlorobiphenyl co-treated with PCB 180] results in decreased expression of OR10AD1C mRNA (PMID 25510870)
- [2,4,4'-trichlorobiphenyl co-treated with 2,5,2',5'-tetrachlorobiphenyl co-treated with 2,4,5,2',5'-pentachlorobiphenyl co-treated with 2,2',3',4,4',5-hexachlorobiphenyl co-treated with 2,4,5,2',4',5'-hexachlorobiphenyl co-treated with PCB 180] results in decreased expression of OR10AK12 mRNA (PMID 25510870)
- [2,4,4'-trichlorobiphenyl co-treated with 2,5,2',5'-tetrachlorobiphenyl co-treated with 2,4,5,2',5'-pentachlorobiphenyl co-treated with 2,2',3',4,4',5-hexachlorobiphenyl co-treated with 2,4,5,2',4',5'-hexachlorobiphenyl co-treated with PCB 180] results in decreased expression of OR10AK7 mRNA (PMID 25510870)
- [2,4,4'-trichlorobiphenyl co-treated with 2,5,2',5'-tetrachlorobiphenyl co-treated with 2,4,5,2',5'-pentachlorobiphenyl co-treated with 2,2',3',4,4',5-hexachlorobiphenyl co-treated with 2,4,5,2',4',5'-hexachlorobiphenyl co-treated with PCB 180] results in decreased expression of OR10C1 mRNA (PMID 25510870)
- [2,4,4'-trichlorobiphenyl co-treated with 2,5,2',5'-tetrachlorobiphenyl co-treated with 2,4,5,2',5'-pentachlorobiphenyl co-treated with 2,2',3',4,4',5-hexachlorobiphenyl co-treated with 2,4,5,2',4',5'-hexachlorobiphenyl co-treated with PCB 180] results in decreased expression of OR10S1 mRNA (PMID 25510870)
- [2,4,4'-trichlorobiphenyl co-treated with 2,5,2',5'-tetrachlorobiphenyl co-treated with 2,4,5,2',5'-pentachlorobiphenyl co-treated with 2,2',3',4,4',5-hexachlorobiphenyl co-treated with 2,4,5,2',4',5'-hexachlorobiphenyl co-treated with PCB 180] results in decreased expression of OR13A27 mRNA (PMID 25510870)
- [2,4,4'-trichlorobiphenyl co-treated with 2,5,2',5'-tetrachlorobiphenyl co-treated with 2,4,5,2',5'-pentachlorobiphenyl co-treated with 2,2',3',4,4',5-hexachlorobiphenyl co-treated with 2,4,5,2',4',5'-hexachlorobiphenyl co-treated with PCB 180] results in decreased expression of OR13C7B mRNA (PMID 25510870)
- [2,4,4'-trichlorobiphenyl co-treated with 2,5,2',5'-tetrachlorobiphenyl co-treated with 2,4,5,2',5'-pentachlorobiphenyl co-treated with 2,2',3',4,4',5-hexachlorobiphenyl co-treated with 2,4,5,2',4',5'-hexachlorobiphenyl co-treated with PCB 180] results in decreased expression of OR1AD8 mRNA (PMID 25510870)
- [2,4,4'-trichlorobiphenyl co-treated with 2,5,2',5'-tetrachlorobiphenyl co-treated with 2,4,5,2',5'-pentachlorobiphenyl co-treated with 2,2',3',4,4',5-hexachlorobiphenyl co-treated with 2,4,5,2',4',5'-hexachlorobiphenyl co-treated with PCB 180] results in increased expression of OR1E32 mRNA (PMID 25510870)
- [2,4,4'-trichlorobiphenyl co-treated with 2,5,2',5'-tetrachlorobiphenyl co-treated with 2,4,5,2',5'-pentachlorobiphenyl co-treated with 2,2',3',4,4',5-hexachlorobiphenyl co-treated with 2,4,5,2',4',5'-hexachlorobiphenyl co-treated with PCB 180] results in increased expression of OR1F19 mRNA (PMID 25510870)
- [2,4,4'-trichlorobiphenyl co-treated with 2,5,2',5'-tetrachlorobiphenyl co-treated with 2,4,5,2',5'-pentachlorobiphenyl co-treated with 2,2',3',4,4',5-hexachlorobiphenyl co-treated with 2,4,5,2',4',5'-hexachlorobiphenyl co-treated with PCB 180] results in increased expression of OR1J11 mRNA (PMID 25510870)
- [2,4,4'-trichlorobiphenyl co-treated with 2,5,2',5'-tetrachlorobiphenyl co-treated with 2,4,5,2',5'-pentachlorobiphenyl co-treated with 2,2',3',4,4',5-hexachlorobiphenyl co-treated with 2,4,5,2',4',5'-hexachlorobiphenyl co-treated with PCB 180] results in decreased expression of OR1L8 mRNA (PMID 25510870)
- [2,4,4'-trichlorobiphenyl co-treated with 2,5,2',5'-tetrachlorobiphenyl co-treated with 2,4,5,2',5'-pentachlorobiphenyl co-treated with 2,2',3',4,4',5-hexachlorobiphenyl co-treated with 2,4,5,2',4',5'-hexachlorobiphenyl co-treated with PCB 180] results in decreased expression of OR2A25 mRNA (PMID 25510870)
- [2,4,4'-trichlorobiphenyl co-treated with 2,5,2',5'-tetrachlorobiphenyl co-treated with 2,4,5,2',5'-pentachlorobiphenyl co-treated with 2,2',3',4,4',5-hexachlorobiphenyl co-treated with 2,4,5,2',4',5'-hexachlorobiphenyl co-treated with PCB 180] affects the expression of OR2AG1 mRNA (PMID 25510870)
- [2,4,4'-trichlorobiphenyl co-treated with 2,5,2',5'-tetrachlorobiphenyl co-treated with 2,4,5,2',5'-pentachlorobiphenyl co-treated with 2,2',3',4,4',5-hexachlorobiphenyl co-treated with 2,4,5,2',4',5'-hexachlorobiphenyl co-treated with PCB 180] results in decreased expression of OR2AG13 mRNA (PMID 25510870)
- [2,4,4'-trichlorobiphenyl co-treated with 2,5,2',5'-tetrachlorobiphenyl co-treated with 2,4,5,2',5'-pentachlorobiphenyl co-treated with 2,2',3',4,4',5-hexachlorobiphenyl co-treated with 2,4,5,2',4',5'-hexachlorobiphenyl co-treated with PCB 180] results in decreased expression of OR2AG2B mRNA (PMID 25510870)
- [2,4,4'-trichlorobiphenyl co-treated with 2,5,2',5'-tetrachlorobiphenyl co-treated with 2,4,5,2',5'-pentachlorobiphenyl co-treated with 2,2',3',4,4',5-hexachlorobiphenyl co-treated with 2,4,5,2',4',5'-hexachlorobiphenyl co-treated with PCB 180] results in decreased expression of OR2K2 mRNA (PMID 25510870)
- [2,4,4'-trichlorobiphenyl co-treated with 2,5,2',5'-tetrachlorobiphenyl co-treated with 2,4,5,2',5'-pentachlorobiphenyl co-treated with 2,2',3',4,4',5-hexachlorobiphenyl co-treated with 2,4,5,2',4',5'-hexachlorobiphenyl co-treated with PCB 180] results in decreased expression of OR2Z9 mRNA (PMID 25510870)
- [2,4,4'-trichlorobiphenyl co-treated with 2,5,2',5'-tetrachlorobiphenyl co-treated with 2,4,5,2',5'-pentachlorobiphenyl co-treated with 2,2',3',4,4',5-hexachlorobiphenyl co-treated with 2,4,5,2',4',5'-hexachlorobiphenyl co-treated with PCB 180] results in decreased expression of OR3A1B mRNA (PMID 25510870)
- [2,4,4'-trichlorobiphenyl co-treated with 2,5,2',5'-tetrachlorobiphenyl co-treated with 2,4,5,2',5'-pentachlorobiphenyl co-treated with 2,2',3',4,4',5-hexachlorobiphenyl co-treated with 2,4,5,2',4',5'-hexachlorobiphenyl co-treated with PCB 180] results in decreased expression of OR3A1C mRNA (PMID 25510870)
- [2,4,4'-trichlorobiphenyl co-treated with 2,5,2',5'-tetrachlorobiphenyl co-treated with 2,4,5,2',5'-pentachlorobiphenyl co-treated with 2,2',3',4,4',5-hexachlorobiphenyl co-treated with 2,4,5,2',4',5'-hexachlorobiphenyl co-treated with PCB 180] results in decreased expression of OR4A67 mRNA (PMID 25510870)
- [2,4,4'-trichlorobiphenyl co-treated with 2,5,2',5'-tetrachlorobiphenyl co-treated with 2,4,5,2',5'-pentachlorobiphenyl co-treated with 2,2',3',4,4',5-hexachlorobiphenyl co-treated with 2,4,5,2',4',5'-hexachlorobiphenyl co-treated with PCB 180] results in decreased expression of OR4C100 mRNA (PMID 25510870)
- [2,4,4'-trichlorobiphenyl co-treated with 2,5,2',5'-tetrachlorobiphenyl co-treated with 2,4,5,2',5'-pentachlorobiphenyl co-treated with 2,2',3',4,4',5-hexachlorobiphenyl co-treated with 2,4,5,2',4',5'-hexachlorobiphenyl co-treated with PCB 180] results in decreased expression of OR4C3 mRNA (PMID 25510870)
- [2,4,4'-trichlorobiphenyl co-treated with 2,5,2',5'-tetrachlorobiphenyl co-treated with 2,4,5,2',5'-pentachlorobiphenyl co-treated with 2,2',3',4,4',5-hexachlorobiphenyl co-treated with 2,4,5,2',4',5'-hexachlorobiphenyl co-treated with PCB 180] results in decreased expression of OR4D2 mRNA (PMID 25510870)
- [2,4,4'-trichlorobiphenyl co-treated with 2,5,2',5'-tetrachlorobiphenyl co-treated with 2,4,5,2',5'-pentachlorobiphenyl co-treated with 2,2',3',4,4',5-hexachlorobiphenyl co-treated with 2,4,5,2',4',5'-hexachlorobiphenyl co-treated with PCB 180] results in decreased expression of OR51H1 mRNA (PMID 25510870)
- [2,4,4'-trichlorobiphenyl co-treated with 2,5,2',5'-tetrachlorobiphenyl co-treated with 2,4,5,2',5'-pentachlorobiphenyl co-treated with 2,2',3',4,4',5-hexachlorobiphenyl co-treated with 2,4,5,2',4',5'-hexachlorobiphenyl co-treated with PCB 180] results in decreased expression of OR51K2 mRNA (PMID 25510870)
- [2,4,4'-trichlorobiphenyl co-treated with 2,5,2',5'-tetrachlorobiphenyl co-treated with 2,4,5,2',5'-pentachlorobiphenyl co-treated with 2,2',3',4,4',5-hexachlorobiphenyl co-treated with 2,4,5,2',4',5'-hexachlorobiphenyl co-treated with PCB 180] results in decreased expression of OR52E3 mRNA (PMID 25510870)
- [2,4,4'-trichlorobiphenyl co-treated with 2,5,2',5'-tetrachlorobiphenyl co-treated with 2,4,5,2',5'-pentachlorobiphenyl co-treated with 2,2',3',4,4',5-hexachlorobiphenyl co-treated with 2,4,5,2',4',5'-hexachlorobiphenyl co-treated with PCB 180] results in decreased expression of OR52X1 mRNA (PMID 25510870)
- [2,4,4'-trichlorobiphenyl co-treated with 2,5,2',5'-tetrachlorobiphenyl co-treated with 2,4,5,2',5'-pentachlorobiphenyl co-treated with 2,2',3',4,4',5-hexachlorobiphenyl co-treated with 2,4,5,2',4',5'-hexachlorobiphenyl co-treated with PCB 180] results in decreased expression of OR56B35 mRNA (PMID 25510870)
- [2,4,4'-trichlorobiphenyl co-treated with 2,5,2',5'-tetrachlorobiphenyl co-treated with 2,4,5,2',5'-pentachlorobiphenyl co-treated with 2,2',3',4,4',5-hexachlorobiphenyl co-treated with 2,4,5,2',4',5'-hexachlorobiphenyl co-treated with PCB 180] results in decreased expression of OR5A1 mRNA (PMID 25510870)
- [2,4,4'-trichlorobiphenyl co-treated with 2,5,2',5'-tetrachlorobiphenyl co-treated with 2,4,5,2',5'-pentachlorobiphenyl co-treated with 2,2',3',4,4',5-hexachlorobiphenyl co-treated with 2,4,5,2',4',5'-hexachlorobiphenyl co-treated with PCB 180] results in decreased expression of OR5AC16 mRNA (PMID 25510870)
- [2,4,4'-trichlorobiphenyl co-treated with 2,5,2',5'-tetrachlorobiphenyl co-treated with 2,4,5,2',5'-pentachlorobiphenyl co-treated with 2,2',3',4,4',5-hexachlorobiphenyl co-treated with 2,4,5,2',4',5'-hexachlorobiphenyl co-treated with PCB 180] results in decreased expression of OR5AK4 mRNA (PMID 25510870)
- [2,4,4'-trichlorobiphenyl co-treated with 2,5,2',5'-tetrachlorobiphenyl co-treated with 2,4,5,2',5'-pentachlorobiphenyl co-treated with 2,2',3',4,4',5-hexachlorobiphenyl co-treated with 2,4,5,2',4',5'-hexachlorobiphenyl co-treated with PCB 180] results in decreased expression of OR5AL5 mRNA (PMID 25510870)
- [2,4,4'-trichlorobiphenyl co-treated with 2,5,2',5'-tetrachlorobiphenyl co-treated with 2,4,5,2',5'-pentachlorobiphenyl co-treated with 2,2',3',4,4',5-hexachlorobiphenyl co-treated with 2,4,5,2',4',5'-hexachlorobiphenyl co-treated with PCB 180] results in decreased expression of OR5AQ1 mRNA (PMID 25510870)
- [2,4,4'-trichlorobiphenyl co-treated with 2,5,2',5'-tetrachlorobiphenyl co-treated with 2,4,5,2',5'-pentachlorobiphenyl co-treated with 2,2',3',4,4',5-hexachlorobiphenyl co-treated with 2,4,5,2',4',5'-hexachlorobiphenyl co-treated with PCB 180] results in decreased expression of OR5BH3 mRNA (PMID 25510870)
- [2,4,4'-trichlorobiphenyl co-treated with 2,5,2',5'-tetrachlorobiphenyl co-treated with 2,4,5,2',5'-pentachlorobiphenyl co-treated with 2,2',3',4,4',5-hexachlorobiphenyl co-treated with 2,4,5,2',4',5'-hexachlorobiphenyl co-treated with PCB 180] results in decreased expression of OR5D43 mRNA (PMID 25510870)
- [2,4,4'-trichlorobiphenyl co-treated with 2,5,2',5'-tetrachlorobiphenyl co-treated with 2,4,5,2',5'-pentachlorobiphenyl co-treated with 2,2',3',4,4',5-hexachlorobiphenyl co-treated with 2,4,5,2',4',5'-hexachlorobiphenyl co-treated with PCB 180] results in decreased expression of OR5K8 mRNA (PMID 25510870)
- [2,4,4'-trichlorobiphenyl co-treated with 2,5,2',5'-tetrachlorobiphenyl co-treated with 2,4,5,2',5'-pentachlorobiphenyl co-treated with 2,2',3',4,4',5-hexachlorobiphenyl co-treated with 2,4,5,2',4',5'-hexachlorobiphenyl co-treated with PCB 180] results in increased expression of OR5P4 mRNA (PMID 25510870)
- [2,4,4'-trichlorobiphenyl co-treated with 2,5,2',5'-tetrachlorobiphenyl co-treated with 2,4,5,2',5'-pentachlorobiphenyl co-treated with 2,2',3',4,4',5-hexachlorobiphenyl co-treated with 2,4,5,2',4',5'-hexachlorobiphenyl co-treated with PCB 180] results in decreased expression of OR5V1B mRNA (PMID 25510870)
- [2,4,4'-trichlorobiphenyl co-treated with 2,5,2',5'-tetrachlorobiphenyl co-treated with 2,4,5,2',5'-pentachlorobiphenyl co-treated with 2,2',3',4,4',5-hexachlorobiphenyl co-treated with 2,4,5,2',4',5'-hexachlorobiphenyl co-treated with PCB 180] results in decreased expression of OR6A2 mRNA (PMID 25510870)
- [2,4,4'-trichlorobiphenyl co-treated with 2,5,2',5'-tetrachlorobiphenyl co-treated with 2,4,5,2',5'-pentachlorobiphenyl co-treated with 2,2',3',4,4',5-hexachlorobiphenyl co-treated with 2,4,5,2',4',5'-hexachlorobiphenyl co-treated with PCB 180] results in decreased expression of OR6AE1 mRNA (PMID 25510870)
- [2,4,4'-trichlorobiphenyl co-treated with 2,5,2',5'-tetrachlorobiphenyl co-treated with 2,4,5,2',5'-pentachlorobiphenyl co-treated with 2,2',3',4,4',5-hexachlorobiphenyl co-treated with 2,4,5,2',4',5'-hexachlorobiphenyl co-treated with PCB 180] results in decreased expression of OR6B2B mRNA (PMID 25510870)
- [2,4,4'-trichlorobiphenyl co-treated with 2,5,2',5'-tetrachlorobiphenyl co-treated with 2,4,5,2',5'-pentachlorobiphenyl co-treated with 2,2',3',4,4',5-hexachlorobiphenyl co-treated with 2,4,5,2',4',5'-hexachlorobiphenyl co-treated with PCB 180] results in decreased expression of OR6B9 mRNA (PMID 25510870)
- [2,4,4'-trichlorobiphenyl co-treated with 2,5,2',5'-tetrachlorobiphenyl co-treated with 2,4,5,2',5'-pentachlorobiphenyl co-treated with 2,2',3',4,4',5-hexachlorobiphenyl co-treated with 2,4,5,2',4',5'-hexachlorobiphenyl co-treated with PCB 180] results in decreased expression of OR6C201 mRNA (PMID 25510870)
- [2,4,4'-trichlorobiphenyl co-treated with 2,5,2',5'-tetrachlorobiphenyl co-treated with 2,4,5,2',5'-pentachlorobiphenyl co-treated with 2,2',3',4,4',5-hexachlorobiphenyl co-treated with 2,4,5,2',4',5'-hexachlorobiphenyl co-treated with PCB 180] results in decreased expression of OR6Y1 mRNA (PMID 25510870)
- [2,4,4'-trichlorobiphenyl co-treated with 2,5,2',5'-tetrachlorobiphenyl co-treated with 2,4,5,2',5'-pentachlorobiphenyl co-treated with 2,2',3',4,4',5-hexachlorobiphenyl co-treated with 2,4,5,2',4',5'-hexachlorobiphenyl co-treated with PCB 180] results in increased expression of OR7G31 mRNA (PMID 25510870)
- [2,4,4'-trichlorobiphenyl co-treated with 2,5,2',5'-tetrachlorobiphenyl co-treated with 2,4,5,2',5'-pentachlorobiphenyl co-treated with 2,2',3',4,4',5-hexachlorobiphenyl co-treated with 2,4,5,2',4',5'-hexachlorobiphenyl co-treated with PCB 180] results in decreased expression of OR8B12 mRNA (PMID 25510870)
- [2,4,4'-trichlorobiphenyl co-treated with 2,5,2',5'-tetrachlorobiphenyl co-treated with 2,4,5,2',5'-pentachlorobiphenyl co-treated with 2,2',3',4,4',5-hexachlorobiphenyl co-treated with 2,4,5,2',4',5'-hexachlorobiphenyl co-treated with PCB 180] results in decreased expression of OR8B55 mRNA (PMID 25510870)
- [2,4,4'-trichlorobiphenyl co-treated with 2,5,2',5'-tetrachlorobiphenyl co-treated with 2,4,5,2',5'-pentachlorobiphenyl co-treated with 2,2',3',4,4',5-hexachlorobiphenyl co-treated with 2,4,5,2',4',5'-hexachlorobiphenyl co-treated with PCB 180] results in increased expression of OR8C20 mRNA (PMID 25510870)
- [2,4,4'-trichlorobiphenyl co-treated with 2,5,2',5'-tetrachlorobiphenyl co-treated with 2,4,5,2',5'-pentachlorobiphenyl co-treated with 2,2',3',4,4',5-hexachlorobiphenyl co-treated with 2,4,5,2',4',5'-hexachlorobiphenyl co-treated with PCB 180] results in decreased expression of OR8K18 mRNA (PMID 25510870)
- [2,4,4'-trichlorobiphenyl co-treated with 2,5,2',5'-tetrachlorobiphenyl co-treated with 2,4,5,2',5'-pentachlorobiphenyl co-treated with 2,2',3',4,4',5-hexachlorobiphenyl co-treated with 2,4,5,2',4',5'-hexachlorobiphenyl co-treated with PCB 180] results in decreased expression of OR8K23 mRNA (PMID 25510870)
- [2,4,4'-trichlorobiphenyl co-treated with 2,5,2',5'-tetrachlorobiphenyl co-treated with 2,4,5,2',5'-pentachlorobiphenyl co-treated with 2,2',3',4,4',5-hexachlorobiphenyl co-treated with 2,4,5,2',4',5'-hexachlorobiphenyl co-treated with PCB 180] results in decreased expression of ORM1 mRNA (PMID 25510870)
- [2,4,4'-trichlorobiphenyl co-treated with 2,5,2',5'-tetrachlorobiphenyl co-treated with 2,4,5,2',5'-pentachlorobiphenyl co-treated with 2,2',3',4,4',5-hexachlorobiphenyl co-treated with 2,4,5,2',4',5'-hexachlorobiphenyl co-treated with PCB 180] results in increased expression of OTUD4 mRNA (PMID 25510870)
- [2,4,4'-trichlorobiphenyl co-treated with 2,5,2',5'-tetrachlorobiphenyl co-treated with 2,4,5,2',5'-pentachlorobiphenyl co-treated with 2,2',3',4,4',5-hexachlorobiphenyl co-treated with 2,4,5,2',4',5'-hexachlorobiphenyl co-treated with PCB 180] results in increased expression of OTX1 mRNA (PMID 25510870)
- [2,4,4'-trichlorobiphenyl co-treated with 2,5,2',5'-tetrachlorobiphenyl co-treated with 2,4,5,2',5'-pentachlorobiphenyl co-treated with 2,2',3',4,4',5-hexachlorobiphenyl co-treated with 2,4,5,2',4',5'-hexachlorobiphenyl co-treated with PCB 180] results in decreased expression of OVGP1 mRNA (PMID 25510870)
- [2,4,4'-trichlorobiphenyl co-treated with 2,5,2',5'-tetrachlorobiphenyl co-treated with 2,4,5,2',5'-pentachlorobiphenyl co-treated with 2,2',3',4,4',5-hexachlorobiphenyl co-treated with 2,4,5,2',4',5'-hexachlorobiphenyl co-treated with PCB 180] results in decreased expression of OXCT2A mRNA (PMID 25510870)
- [2,4,4'-trichlorobiphenyl co-treated with 2,5,2',5'-tetrachlorobiphenyl co-treated with 2,4,5,2',5'-pentachlorobiphenyl co-treated with 2,2',3',4,4',5-hexachlorobiphenyl co-treated with 2,4,5,2',4',5'-hexachlorobiphenyl co-treated with PCB 180] results in decreased expression of OXLD1 mRNA (PMID 25510870)
- [2,4,4'-trichlorobiphenyl co-treated with 2,5,2',5'-tetrachlorobiphenyl co-treated with 2,4,5,2',5'-pentachlorobiphenyl co-treated with 2,2',3',4,4',5-hexachlorobiphenyl co-treated with 2,4,5,2',4',5'-hexachlorobiphenyl co-treated with PCB 180] results in increased expression of PABPC2 mRNA (PMID 25510870)
- [2,4,4'-trichlorobiphenyl co-treated with 2,5,2',5'-tetrachlorobiphenyl co-treated with 2,4,5,2',5'-pentachlorobiphenyl co-treated with 2,2',3',4,4',5-hexachlorobiphenyl co-treated with 2,4,5,2',4',5'-hexachlorobiphenyl co-treated with PCB 180] results in decreased expression of PABPC6 mRNA (PMID 25510870)
- [2,4,4'-trichlorobiphenyl co-treated with 2,5,2',5'-tetrachlorobiphenyl co-treated with 2,4,5,2',5'-pentachlorobiphenyl co-treated with 2,2',3',4,4',5-hexachlorobiphenyl co-treated with 2,4,5,2',4',5'-hexachlorobiphenyl co-treated with PCB 180] results in increased expression of PADI4 mRNA (PMID 25510870)
- [2,4,4'-trichlorobiphenyl co-treated with 2,5,2',5'-tetrachlorobiphenyl co-treated with 2,4,5,2',5'-pentachlorobiphenyl co-treated with 2,2',3',4,4',5-hexachlorobiphenyl co-treated with 2,4,5,2',4',5'-hexachlorobiphenyl co-treated with PCB 180] results in decreased expression of PADI6 mRNA (PMID 25510870)
- [2,4,4'-trichlorobiphenyl co-treated with 2,5,2',5'-tetrachlorobiphenyl co-treated with 2,4,5,2',5'-pentachlorobiphenyl co-treated with 2,2',3',4,4',5-hexachlorobiphenyl co-treated with 2,4,5,2',4',5'-hexachlorobiphenyl co-treated with PCB 180] results in increased expression of PALB2 mRNA (PMID 25510870)
- [2,4,4'-trichlorobiphenyl co-treated with 2,5,2',5'-tetrachlorobiphenyl co-treated with 2,4,5,2',5'-pentachlorobiphenyl co-treated with 2,2',3',4,4',5-hexachlorobiphenyl co-treated with 2,4,5,2',4',5'-hexachlorobiphenyl co-treated with PCB 180] results in increased expression of PAPLN mRNA (PMID 25510870)
- [2,4,4'-trichlorobiphenyl co-treated with 2,5,2',5'-tetrachlorobiphenyl co-treated with 2,4,5,2',5'-pentachlorobiphenyl co-treated with 2,2',3',4,4',5-hexachlorobiphenyl co-treated with 2,4,5,2',4',5'-hexachlorobiphenyl co-treated with PCB 180] results in decreased expression of PAQR9 mRNA (PMID 25510870)
- [2,4,4'-trichlorobiphenyl co-treated with 2,5,2',5'-tetrachlorobiphenyl co-treated with 2,4,5,2',5'-pentachlorobiphenyl co-treated with 2,2',3',4,4',5-hexachlorobiphenyl co-treated with 2,4,5,2',4',5'-hexachlorobiphenyl co-treated with PCB 180] results in increased expression of PARP14 mRNA (PMID 25510870)
- [2,4,4'-trichlorobiphenyl co-treated with 2,5,2',5'-tetrachlorobiphenyl co-treated with 2,4,5,2',5'-pentachlorobiphenyl co-treated with 2,2',3',4,4',5-hexachlorobiphenyl co-treated with 2,4,5,2',4',5'-hexachlorobiphenyl co-treated with PCB 180] results in increased expression of PARPBP mRNA (PMID 25510870)
- [2,4,4'-trichlorobiphenyl co-treated with 2,5,2',5'-tetrachlorobiphenyl co-treated with 2,4,5,2',5'-pentachlorobiphenyl co-treated with 2,2',3',4,4',5-hexachlorobiphenyl co-treated with 2,4,5,2',4',5'-hexachlorobiphenyl co-treated with PCB 180] results in decreased expression of PARVA mRNA (PMID 25510870)
- [2,4,4'-trichlorobiphenyl co-treated with 2,5,2',5'-tetrachlorobiphenyl co-treated with 2,4,5,2',5'-pentachlorobiphenyl co-treated with 2,2',3',4,4',5-hexachlorobiphenyl co-treated with 2,4,5,2',4',5'-hexachlorobiphenyl co-treated with PCB 180] results in increased expression of PASK mRNA (PMID 25510870)
- [2,4,4'-trichlorobiphenyl co-treated with 2,5,2',5'-tetrachlorobiphenyl co-treated with 2,4,5,2',5'-pentachlorobiphenyl co-treated with 2,2',3',4,4',5-hexachlorobiphenyl co-treated with 2,4,5,2',4',5'-hexachlorobiphenyl co-treated with PCB 180] results in increased expression of PBK mRNA (PMID 25510870)
- [2,4,4'-trichlorobiphenyl co-treated with 2,5,2',5'-tetrachlorobiphenyl co-treated with 2,4,5,2',5'-pentachlorobiphenyl co-treated with 2,2',3',4,4',5-hexachlorobiphenyl co-treated with 2,4,5,2',4',5'-hexachlorobiphenyl co-treated with PCB 180] results in increased expression of PBRM1 mRNA (PMID 25510870)
- [2,4,4'-trichlorobiphenyl co-treated with 2,5,2',5'-tetrachlorobiphenyl co-treated with 2,4,5,2',5'-pentachlorobiphenyl co-treated with 2,2',3',4,4',5-hexachlorobiphenyl co-treated with 2,4,5,2',4',5'-hexachlorobiphenyl co-treated with PCB 180] results in decreased expression of PBX1 mRNA (PMID 25510870)
- [2,4,4'-trichlorobiphenyl co-treated with 2,5,2',5'-tetrachlorobiphenyl co-treated with 2,4,5,2',5'-pentachlorobiphenyl co-treated with 2,2',3',4,4',5-hexachlorobiphenyl co-treated with 2,4,5,2',4',5'-hexachlorobiphenyl co-treated with PCB 180] results in decreased expression of PCDH11X mRNA (PMID 25510870)
- [2,4,4'-trichlorobiphenyl co-treated with 2,5,2',5'-tetrachlorobiphenyl co-treated with 2,4,5,2',5'-pentachlorobiphenyl co-treated with 2,2',3',4,4',5-hexachlorobiphenyl co-treated with 2,4,5,2',4',5'-hexachlorobiphenyl co-treated with PCB 180] results in decreased expression of PCDH9 mRNA (PMID 25510870)
- [2,4,4'-trichlorobiphenyl co-treated with 2,5,2',5'-tetrachlorobiphenyl co-treated with 2,4,5,2',5'-pentachlorobiphenyl co-treated with 2,2',3',4,4',5-hexachlorobiphenyl co-treated with 2,4,5,2',4',5'-hexachlorobiphenyl co-treated with PCB 180] results in increased expression of PCDHA8 mRNA (PMID 25510870)
- [2,4,4'-trichlorobiphenyl co-treated with 2,5,2',5'-tetrachlorobiphenyl co-treated with 2,4,5,2',5'-pentachlorobiphenyl co-treated with 2,2',3',4,4',5-hexachlorobiphenyl co-treated with 2,4,5,2',4',5'-hexachlorobiphenyl co-treated with PCB 180] results in increased expression of PCDHB16 mRNA (PMID 25510870)
- [2,4,4'-trichlorobiphenyl co-treated with 2,5,2',5'-tetrachlorobiphenyl co-treated with 2,4,5,2',5'-pentachlorobiphenyl co-treated with 2,2',3',4,4',5-hexachlorobiphenyl co-treated with 2,4,5,2',4',5'-hexachlorobiphenyl co-treated with PCB 180] results in increased expression of PCDHB17 mRNA (PMID 25510870)
- [2,4,4'-trichlorobiphenyl co-treated with 2,5,2',5'-tetrachlorobiphenyl co-treated with 2,4,5,2',5'-pentachlorobiphenyl co-treated with 2,2',3',4,4',5-hexachlorobiphenyl co-treated with 2,4,5,2',4',5'-hexachlorobiphenyl co-treated with PCB 180] results in increased expression of PCDHB21 mRNA (PMID 25510870)
- [2,4,4'-trichlorobiphenyl co-treated with 2,5,2',5'-tetrachlorobiphenyl co-treated with 2,4,5,2',5'-pentachlorobiphenyl co-treated with 2,2',3',4,4',5-hexachlorobiphenyl co-treated with 2,4,5,2',4',5'-hexachlorobiphenyl co-treated with PCB 180] results in decreased expression of PCNP mRNA (PMID 25510870)
- [2,4,4'-trichlorobiphenyl co-treated with 2,5,2',5'-tetrachlorobiphenyl co-treated with 2,4,5,2',5'-pentachlorobiphenyl co-treated with 2,2',3',4,4',5-hexachlorobiphenyl co-treated with 2,4,5,2',4',5'-hexachlorobiphenyl co-treated with PCB 180] results in decreased expression of PCP2 mRNA (PMID 25510870)
- [2,4,4'-trichlorobiphenyl co-treated with 2,5,2',5'-tetrachlorobiphenyl co-treated with 2,4,5,2',5'-pentachlorobiphenyl co-treated with 2,2',3',4,4',5-hexachlorobiphenyl co-treated with 2,4,5,2',4',5'-hexachlorobiphenyl co-treated with PCB 180] results in decreased expression of PCSK1N mRNA (PMID 25510870)
- [2,4,4'-trichlorobiphenyl co-treated with 2,5,2',5'-tetrachlorobiphenyl co-treated with 2,4,5,2',5'-pentachlorobiphenyl co-treated with 2,2',3',4,4',5-hexachlorobiphenyl co-treated with 2,4,5,2',4',5'-hexachlorobiphenyl co-treated with PCB 180] results in increased expression of PCSK9 mRNA (PMID 25510870)
- [2,4,4'-trichlorobiphenyl co-treated with 2,5,2',5'-tetrachlorobiphenyl co-treated with 2,4,5,2',5'-pentachlorobiphenyl co-treated with 2,2',3',4,4',5-hexachlorobiphenyl co-treated with 2,4,5,2',4',5'-hexachlorobiphenyl co-treated with PCB 180] results in increased expression of PDE1C mRNA (PMID 25510870)
- [2,4,4'-trichlorobiphenyl co-treated with 2,5,2',5'-tetrachlorobiphenyl co-treated with 2,4,5,2',5'-pentachlorobiphenyl co-treated with 2,2',3',4,4',5-hexachlorobiphenyl co-treated with 2,4,5,2',4',5'-hexachlorobiphenyl co-treated with PCB 180] results in decreased expression of PDE4B mRNA (PMID 25510870)
- [2,4,4'-trichlorobiphenyl co-treated with 2,5,2',5'-tetrachlorobiphenyl co-treated with 2,4,5,2',5'-pentachlorobiphenyl co-treated with 2,2',3',4,4',5-hexachlorobiphenyl co-treated with 2,4,5,2',4',5'-hexachlorobiphenyl co-treated with PCB 180] results in increased expression of PDE4DIP mRNA (PMID 25510870)
- [2,4,4'-trichlorobiphenyl co-treated with 2,5,2',5'-tetrachlorobiphenyl co-treated with 2,4,5,2',5'-pentachlorobiphenyl co-treated with 2,2',3',4,4',5-hexachlorobiphenyl co-treated with 2,4,5,2',4',5'-hexachlorobiphenyl co-treated with PCB 180] results in increased expression of PDE5A mRNA (PMID 25510870)
- [2,4,4'-trichlorobiphenyl co-treated with 2,5,2',5'-tetrachlorobiphenyl co-treated with 2,4,5,2',5'-pentachlorobiphenyl co-treated with 2,2',3',4,4',5-hexachlorobiphenyl co-treated with 2,4,5,2',4',5'-hexachlorobiphenyl co-treated with PCB 180] results in decreased expression of PDE6H mRNA (PMID 25510870)
- [2,4,4'-trichlorobiphenyl co-treated with 2,5,2',5'-tetrachlorobiphenyl co-treated with 2,4,5,2',5'-pentachlorobiphenyl co-treated with 2,2',3',4,4',5-hexachlorobiphenyl co-treated with 2,4,5,2',4',5'-hexachlorobiphenyl co-treated with PCB 180] results in increased expression of PDE7A mRNA (PMID 25510870)
- [2,4,4'-trichlorobiphenyl co-treated with 2,5,2',5'-tetrachlorobiphenyl co-treated with 2,4,5,2',5'-pentachlorobiphenyl co-treated with 2,2',3',4,4',5-hexachlorobiphenyl co-treated with 2,4,5,2',4',5'-hexachlorobiphenyl co-treated with PCB 180] results in decreased expression of PDE7B mRNA (PMID 25510870)
- [2,4,4'-trichlorobiphenyl co-treated with 2,5,2',5'-tetrachlorobiphenyl co-treated with 2,4,5,2',5'-pentachlorobiphenyl co-treated with 2,2',3',4,4',5-hexachlorobiphenyl co-treated with 2,4,5,2',4',5'-hexachlorobiphenyl co-treated with PCB 180] results in increased expression of PDGFRA mRNA (PMID 25510870)
- [2,4,4'-trichlorobiphenyl co-treated with 2,5,2',5'-tetrachlorobiphenyl co-treated with 2,4,5,2',5'-pentachlorobiphenyl co-treated with 2,2',3',4,4',5-hexachlorobiphenyl co-treated with 2,4,5,2',4',5'-hexachlorobiphenyl co-treated with PCB 180] results in decreased expression of PDLIM2 mRNA (PMID 25510870)
- [2,4,4'-trichlorobiphenyl co-treated with 2,5,2',5'-tetrachlorobiphenyl co-treated with 2,4,5,2',5'-pentachlorobiphenyl co-treated with 2,2',3',4,4',5-hexachlorobiphenyl co-treated with 2,4,5,2',4',5'-hexachlorobiphenyl co-treated with PCB 180] results in decreased expression of PDP2 mRNA (PMID 25510870)
- [2,4,4'-trichlorobiphenyl co-treated with 2,5,2',5'-tetrachlorobiphenyl co-treated with 2,4,5,2',5'-pentachlorobiphenyl co-treated with 2,2',3',4,4',5-hexachlorobiphenyl co-treated with 2,4,5,2',4',5'-hexachlorobiphenyl co-treated with PCB 180] results in decreased expression of PDXK mRNA (PMID 25510870)
- [2,4,4'-trichlorobiphenyl co-treated with 2,5,2',5'-tetrachlorobiphenyl co-treated with 2,4,5,2',5'-pentachlorobiphenyl co-treated with 2,2',3',4,4',5-hexachlorobiphenyl co-treated with 2,4,5,2',4',5'-hexachlorobiphenyl co-treated with PCB 180] results in decreased expression of PDZD9 mRNA (PMID 25510870)
